Protein: Rgs14 (regulator of G-protein signaling 14)
Species: Rattus norvegicus
Database: PhosphoSitePlus regulatory sites
Protein type: GAP; GAP, RGS
UniProt: O08773

Modified sites with a known effect (1):
- S218 phosphorylation: PKLKPGKsLPLGVEE | function: molecular association, regulation | protein binding: 14-3-3 gamma (induced); G-alpha i1 (disrupted) | note: Protein 14-3-3- gamma decreased binding G-alpha-i1:AlF binding with RGS14 in RGS domain | PMID 30093406
